Reaction: PMF (MNXM01) [side 1] + citrate (MNXM1107752) [side 1] + Zn(2+) (MNXM729215) [side 1] = PMF (MNXM01) [side 2] + citrate (MNXM1107752) [side 2] + Zn(2+) (MNXM729215) [side 2]
Mass and charge balanced. Transport between compartments.
Compounds:
- PMF (MNXM01; mnx:PMF), H, charge 1, SMILES [H+]
- citrate (MNXM1107752; chebi:16947), C6H5O7, charge -3, SMILES O=C([O-])CC(O)(CC(=O)[O-])C(=O)[O-]
- Zn(2+) (MNXM729215; chebi:29105), Zn, charge 2, SMILES [Zn+2]

The same reaction in each source database:
- BiGG: Citrate [cytosol] + H+ [cytosol] + Zinc [cytosol] = Citrate [extracellular] + H+ [extracellular] + Zinc [extracellular]
- ModelSEED: Zn2+ [outside] + H+ [outside] + Citrate [outside] = Zn2+ [inside] + H+ [inside] + Citrate [inside]
- VMH: h [periplasm] + Citrate [periplasm] + Zinc [periplasm] => h [cytosol] + Citrate [cytosol] + Zinc [cytosol]

Names: Citrate transport in via Zn complex; citrate transport in via Zn complex; CITt15

Source identifiers: BiGG CITt15, ModelSEED rxn05523, VMH CITt15pp
MetaNetX MNXR96745
